MRN complex (MRE11-RAD50-NBS1 complex)

Organism: Homo sapiens

Subunits:
Double-strand break repair protein MRE11A (MRE11A, UniProt P49959). Component of the MRN complex, which plays a central role in double-strand break (DSB) repair, DNA recombination, maintenance of telomere integrity and meiosis. The complex possesses single-strand endonuclease activity and double-strand- specific 3'-5' exonuclease activity, which are provided by MRE11A. RAD50 may be required to bind DNA ends and hold them in close proximity. This could facilitate searches for short or long regions of sequence homology in the recombining DNA templates, and may also stimulate the activity of DNA ligases and/or restrict the nuclease activity of MRE11A to prevent nucleolytic degradation past a given point. The complex may also be required for DNA damage signaling via activation of the ATM kinase. In telomeres the MRN complex may modulate t-loop formation
Nibrin (NBN, UniProt O60934). Component of the MRE11-RAD50-NBN (MRN complex) which plays a critical role in the cellular response to DNA damage and the maintenance of chromosome integrity. The complex is involved in double-strand break (DSB) repair, DNA recombination, maintenance of telomere integrity, cell cycle checkpoint control and meiosis. The complex possesses single-strand endonuclease activity and double-strand-specific 3'-5' exonuclease activity, which are provided by MRE11A. RAD50 may be required to bind DNA ends and hold them in close proximity. NBN modulate the DNA damage signal sensing by recruiting PI3/PI4-kinase family members ATM, ATR, and probably DNA-PKcs to the DNA damage sites and activating their functions. It can also recruit MRE11 and RAD50 to the proximity of DSBs by an interaction with the histone H2AX. NBN also functions in telomere length maintenance by generating the 3' overhang which serves as a primer for telomerase dependent telomere elongation. NBN is a major player in the control of intra-S-phase checkpoint and there is some evidence that NBN is involved in G1 and G2 checkpoints. The roles of NBS1/MRN encompass DNA damage sensor, signal transducer, and effector, which enable cells to maintain DNA integrity and genomic stability. Forms a complex with RBBP8 to link DNA double-strand break sensing to resection. Enhances AKT1 phosphorylation possibly by association with the mTORC2 complex.
DNA repair protein RAD50 (RAD50, UniProt Q92878), EC 3.6.-.-. Component of the MRN complex, which plays a central role in double-strand break (DSB) repair, DNA recombination, maintenance of telomere integrity and meiosis. The complex possesses single-strand endonuclease activity and double-strand-specific 3'-5' exonuclease activity, which are provided by MRE11A. RAD50 may be required to bind DNA ends and hold them in close proximity. This could facilitate searches for short or long regions of sequence homology in the recombining DNA templates, and may also stimulate the activity of DNA ligases and/or restrict the nuclease activity of MRE11A to prevent nucleolytic degradation past a given point. The complex may also be required for DNA damage signaling via activation of the ATM kinase. In telomeres the MRN complex may modulate t-loop formation.